PRNP (prion protein (Kanno blood group))
Homo sapiens, PhosphoSitePlus regulatory sites

Protein type: Membrane protein, GPI anchor; Microtubule-binding
UniProt: P04156

Modified sites with a known effect (2):
- S43 phosphorylation: SRYPGQGsPGGNRYP | function: protein conformation | note: exacerbate PRNP mutant conversion | PMID 25572400
- Y145 phosphorylation: IIHFGSDyEDRYYRE | domain Prion | function: protein conformation | note: exacerbate PRNP mutant conversion | PMID 25572400
